# ZNF547 protein (gene ZNF547, UniProt A7YY23, BMDBP02472)

Organism: Bos taurus
Type: enzyme
General function: Involved in nucleic acid binding

## Associated metabolites
Zinc